Pathway figure: The crosstalk between the Wnt and bone morphogenetic protein signaling pathways in osteogenesis
Paper: Crosstalk between Wnt and bone morphogenetic protein signaling during osteogenic differentiation. Pakkath Narayanan Arya, et al. World J Stem Cells. 2024 Feb 26;16(2). PMC10915952, F3
Possible Homo sapiens genes, matched automatically to the figure's text: GSK3B, APC, SMAD1, SMAD5, RHO, CTNNB1, RUNX2, MSC

Caption: Schematic illustration of the crosstalk between the Wnt and bone morphogenetic protein signaling pathways in osteogenesis. A: Binding of Wnt-specific ligand initiates the Wnt signaling pathway. In canonical pathway, activated disheveled 1 protein suppresses glycogen synthase kinase 3 and inhibits β-catenin degradation, thereby increasing the osteogenic gene expression. In non-canonical signaling, both Wnt Ca2+-dependent and Wnt planar cell polarity contribute to the upregulation of osteogenic gene expression; B: Bone morphogenetic proteins (BMPs) bind to the heterodimeric type I/II BMP transmembrane serine/threonine kinase receptors and activate the BMP signaling pathway. The canonical pathway becomes active when the BMP ligand binds to its specific receptor, inducing the phosphorylation and binding of receptor-Smads (Smad1/5/8) to the common Smad (Smad4). The translocation of this complex to the nucleus then modulates the expression of BMP target genes and osteogenic differentiation. In non-canonical pathway, activated mitogen-activated protein kinase induces extracellular signal-regulated kinase 1/2 and contributes to the upregulation of Runx2 expression; C: Upregulated Wnt and BMP signaling pathways induce the expression of Runx2/Osterix genes, followed by the expression of osteoblast differentiation genes, resulting in osteogenesis. This involves mesenchymal stem cell differentiation into osteogenic progenitors, pre-osteoblasts, and mature osteoblasts. GSK-3β: Glycogen synthase kinase 3 beta; APC: Adenomatosis polyposis coli; CK1-α: Casein kinase 1 alpha; PKC: Protein kinase C; NFAT: Nuclear factor of activated T cells; Rho: Ras homolog gene family; RAC: Ras-related C3 botulinum toxin substrate; JNK: Jun N-terminal kinase; DVL: Disheveled; TCF/LEF: T-cell factor/lymphoid enhancer-binding factor; MAPK: Mitogen-activated protein kinase; ERK1/2: Extracellular signal-regulated kinase 1/2; MSCs: Mesenchymal stem cells; BMP: Bone morphogenetic protein
